Organism: Yarrowia lipolytica (strain CLIB 122 / E 150) (Yeast) (Candida lipolytica)

Sub-pathway: UMP from orotate
Step 1 of 2: Orotate phosphoribosyltransferase, gene URA5 (YALI0F21527g), UniProt P41923, EC 2.4.2.10
  orotidine 5'-phosphate + diphosphate = orotate + 5-phospho-alpha-D-ribose 1-diphosphate [RHEA:10380]
  Function: Catalyzes the transfer of a ribosyl phosphate group from 5-phosphoribose 1-diphosphate to orotate, leading to the formation of orotidine monophosphate (OMP).
Step 2 of 2: Orotidine 5'-phosphate decarboxylase, gene URA3 (YALI0E26741g), UniProt Q12724, EC 4.1.1.23
  orotidine 5'-phosphate + H(+) = UMP + CO2 [RHEA:11596]

Pathway: UMP biosynthesis via de novo pathway (pyrimidine metabolism) in Yarrowia lipolytica (strain CLIB 122 / E 150) (Yeast) (Candida lipolytica).
